EC 2.7.7.48: RNA-directed RNA polymerase (BRENDA) (part 4 of 17)
Reaction: nucleoside triphosphate + RNAn = diphosphate + RNAn+1
IC50 in Hepacivirus C: 0.00093 mM for 3-[(4-amino-2-tert-butyl-5-methylphenyl)sulfanyl]-6-cyclopentyl-4-hydroxy-6-[2-(4-hydroxyphenyl)ethyl]-5,6-dihydro-2H-pyran-2-one [Koch 2007]; 0.0012 mM for 2'-C-methylcytidine [Koch 2007]; 0.0012 mM for 3'-deoxycytidine [Koch 2007]; 0.0014 mM for 3-([(2,4-dimethylphenyl)sulfonyl]amino)-5-phenylthiophene-2-carboxylic acid [Koch 2007]; 0.0015 mM for 2-(3-[[(2-chlorobenzyl)carbamoyl]amino]thiophen-2-yl)-5,6-dihydroxypyrimidine-4-carboxylic acid [Koch 2007]; 0.0015 mM for 3-[[(trans-4-methylcyclohexyl)carbonyl](1-methylethyl)amino]-5-phenylthiophene-2-carboxylic acid [Koch 2007]; 0.0016 mM for 1-cyclohexyl-2-(3-furyl)-1H-benzimidazole-5-carboxylic acid [Koch 2007]; 0.0017 mM for N-[(2,4-dichlorophenyl)carbonyl]-N-[3-(trifluoromethyl)benzyl]-L-phenylalanine [Koch 2007]; 0.0019 mM for 2'-C-methyladenosine [Koch 2007]; 0.0019 mM for 3-cyclohexyl-2-phenyl-1H-pyrrolo[3,2-b]pyridine-6-carboxylic acid [Koch 2007]; 0.0021 mM for 5,8-dichloro-3-propyl-1,2,3,4-tetrahydrocyclopenta[b]indole-3-carboxylic acid [Koch 2007]; 0.0021 mM for 4-methyl-N-((5Z)-5-[(5-methyl-2-furyl)methylene]-4-oxo-4,5-dihydro-1,3-thiazol-2-yl)benzenesulfonamide [Koch 2007]; 0.0026 mM for 5,6-dihydroxy-2-(2-thienyl)pyrimidine-4-carboxylic acid [Koch 2007]; 0.0027 mM for N-[(Z)-2-[4-(2-bromophenoxy)phenyl]-1-[(2-hydroxyethyl)carbamoyl]ethenyl]benzamide [Koch 2007]; 0.003 mM for [(1R)-8-chloro-5-ethyl-1-propyl-1,3,4,9-tetrahydropyrano[3,4-b]indol-1-yl]acetic acid [Koch 2007]; 0.003 mM for (2S)-(((5Z)-5-[(5-ethyl-2-furyl)methylene]-4-oxo-4,5-dihydro-1,3-thiazol-2-yl)amino)(4-fluorophenyl)acetic acid [Koch 2007]; 0.0031 mM for (2S)-1-[(2-amino-4-chloro-5-methylphenyl)sulfonyl]pyrrolidine-2-carboxylic acid [Koch 2007]; 0.0032 mM for 2-[4-(benzyloxy)phenyl]-1-cyclopentyl-1H-benzimidazole-5-carboxylic acid [Koch 2007]; 0.0038 mM for 2'-O-methylcytidine [Koch 2007]; 0.0048 mM for 3-cyclohexyl-2-phenylquinoline-6-carboxylic acid [Koch 2007]; 0.0059 mM for 5-([3,5-bis(trifluoromethyl)phenyl]amino)-3-hydroxyisothiazole-4-carbonitrile [Koch 2007]; 0.0065 mM for 1-cyclohexyl-2-phenyl-1H-benzimidazole-5-carboxylic acid [Koch 2007]; 0.0067 mM for (2Z)-2-(benzoylamino)-3-(5-phenyl-2-furyl)acrylic acid [Koch 2007]; 0.008 mM for 3-(isopropyl[(4-methylphenyl)sulfonyl]amino)-5-phenylthiophene-2-carboxylic acid [Koch 2007]; 0.012 mM for 3-([(4-chloro-2,5-dimethylphenyl)sulfonyl]amino)-5-phenylthiophene-2-carboxamide [Koch 2007]; 0.0138 mM for 3-cyclohexyl-2-phenyl-3H-thieno[2,3-d]imidazole-5-carboxylic acid [Koch 2007]
IC50 in Hepacivirus C: 0.03 mM for 5,6-dihydroxy-2-phenylpyrimidine-4-carboxylic acid [Koch 2007]; 0.00044 mM for 5-(4-bromophenylmethylene)-3-(benzenesulfonylamino)-4-oxo-2-thionothiazolidine (37°C, pH 7.5) [Lee 2006]; 0.00054 mM for 5-(4-chlorophenylmethylene)-3-(benzenesulfonylamino)-4-oxo-2-thionothiazolidine (37°C, pH 7.5) [Lee 2006]; 0.000004 mM for 2-[4-(2-[2-cyclopentyl-5-[(5,7-dimethyl[1,2,4]triazolo[1,5-a]pyrimidin-2-yl)methyl]-4-hydroxy-6-oxo-3,6-dihydro-2H-pyran-2-yl]ethyl)-2-fluorophenyl]-2-methylpropanenitrile (wild type enzyme) [Shi 2008]; 0.00002 mM for 6-[2-(5-chloro-2,4-dimethoxyphenyl)ethyl]-6-cyclopentyl-3-[(5,7-dimethyl[1,2,4]triazolo[1,5-a]pyrimidin-2-yl)sulfanyl]-4-hydroxy-5,6-dihydro-2H-pyran-2-one (wild type enzyme) [Shi 2008]; 0.000036 mM for 2-[2-chloro-4-(2-[2-cyclopentyl-5-[(5,7-dimethyl[1,2,4]triazolo[1,5-a]pyrimidin-2-yl)methyl]-4-hydroxy-6-oxo-3,6-dihydro-2H-pyran-2-yl]ethyl)phenyl]-2-methylpropanenitrile (wild type enzyme) [Shi 2008]; 0.0031 mM for (4S,5R)-1-[(4-tert-butylphenyl)carbonyl]-2-(2-methylpropyl)-4-(phenylcarbamoyl)-5-(1,3-thiazol-2-yl)-L-proline (full-length enzyme) [Burton 2007]; 0.00315 mM for (4S,5R)-4-[[(benzyloxy)sulfinyl]carbamoyl]-1-[(4-tert-butylphenyl)carbonyl]-2-(2-methylpropyl)-5-(1,3-thiazol-2-yl)-L-proline (full-length enzyme) [Burton 2007]; 0.0038 mM for (2S,4S,5R)-1-[(4-tert-butylphenyl)carbonyl]-2-(2-methylpropyl)-5-(1,3-thiazol-2-yl)pyrrolidine-2,4-dicarboxylic acid (full-length enzyme) [Burton 2007]; 0.00423 mM for (4S,5R)-1-[(4-tert-butylphenyl)carbonyl]-2-(2-methylpropyl)-4-[[(2-phenylethoxy)sulfinyl]carbamoyl]-5-(1,3-thiazol-2-yl)-L-proline (full-length enzyme) [Burton 2007]; 0.0044 mM for (4S,5R)-1-[(4-tert-butylphenyl)carbonyl]-4-carbamoyl-2-(2-methylpropyl)-5-(1,3-thiazol-2-yl)-L-proline (full-length enzyme) [Burton 2007]; 0.02 mM for (2S,4S,5R)-2-isobutyl-5-(thiophen-2-yl)-1-(4-(trifluoromethyl)benzoyl)pyrrolidine-2,4-dicarboxylic acid (full-length enzyme) [Burton 2007]; 0.022 mM for (4S,5R)-1-[(4-tert-butylphenyl)carbonyl]-4-(methylcarbamoyl)-2-(2-methylpropyl)-5-(1,3-thiazol-2-yl)-L-proline (full-length enzyme) [Burton 2007]; 0.068 mM for (4S,5R)-4-(benzylcarbamoyl)-1-[(4-tert-butylphenyl)carbonyl]-2-(2-methylpropyl)-5-(1,3-thiazol-2-yl)-L-proline (full-length enzyme) [Burton 2007]; 0.0000072 mM for 13-cyclohexyl-3-[[2-morpholin-4-yl-5-(2-oxopyrrolidin-1-yl)benzyl]oxy]-6,7-dihydroindolo[1,2-d][1,4]benzoxazepine-10-carboxylic acid [Hirashima 2007]; 0.0000072 mM for 3-cyclohexyl-1-methyl-2-(4-[[2-morpholin-4-yl-5-(2-oxopyrrolidin-1-yl)benzyl]oxy]phenyl)-1H-indole-6-carboxylic acid [Hirashima 2007]
IC50 in Hepacivirus C: 0.00001 mM for 6-cyclohexyl-4-methyl-5-(4-[[2-morpholin-4-yl-5-(2-oxopyrrolidin-1-yl)benzyl]oxy]phenyl)-4H-thieno[3,2-b]pyrrole-2-carboxylic acid [Hirashima 2007]; 0.000017 mM for JTK-109 [Hirashima 2007]; 0.000019 mM for 3-[[4'-chloro-4-(2-oxopyrrolidin-1-yl)biphenyl-2-yl]methoxy]-13-cyclohexyl-6,7-dihydroindolo[1,2-d][1,4]benzoxazepine-10-carboxylic acid [Hirashima 2007]; 0.00003 mM for 1-cyclohexyl-2-(4-[[2-morpholin-4-yl-5-(2-oxopyrrolidin-1-yl)benzyl]oxy]phenyl)-1H-indole-5-carboxylic acid [Hirashima 2007]; 0.000042 mM for 2-[4-([5-[acetyl(1-methylethyl)amino]-2-morpholin-4-ylbenzyl]oxy)-2-fluorophenyl]-1-cyclohexyl-1H-benzimidazole-5-carboxylic acid [Hirashima 2007]; 0.000048 mM for 1-cyclohexyl-2-[2-fluoro-4-([5-[(1-methylethyl)carbamoyl]-2-morpholin-4-ylbenzyl]oxy)phenyl]-1H-benzimidazole-5-carboxylic acid [Hirashima 2007]; 0.000051 mM for 2-[4-([5-[acetyl(methyl)amino]-2-morpholin-4-ylbenzyl]oxy)-2-fluorophenyl]-1-cyclohexyl-1H-benzimidazole-5-carboxylic acid [Hirashima 2007]; 0.000066 mM for 1-cyclohexyl-2-(2-fluoro-4-[[2-morpholin-4-yl-5-(2-oxopyrrolidin-1-yl)benzyl]oxy]phenyl)-1H-benzimidazole-5-carboxylic acid [Hirashima 2007]; 0.000068 mM for 1-cyclohexyl-2-(4-[[5-(dimethylcarbamoyl)-2-morpholin-4-ylbenzyl]oxy]-2-fluorophenyl)-1H-benzimidazole-5-carboxylic acid [Hirashima 2007]; 0.00007 mM for 2-(4-[[5-(acetylamino)-2-morpholin-4-ylbenzyl]oxy]-2-fluorophenyl)-1-cyclohexyl-1H-benzimidazole-5-carboxylic acid [Hirashima 2007]; 0.000071 mM for 1-cyclohexyl-2-(4-[[5-(1,1-dioxidoisothiazolidin-2-yl)-2-morpholin-4-ylbenzyl]oxy]-2-fluorophenyl)-1H-benzimidazole-5-carboxylic acid [Hirashima 2007]; 0.00009 mM for 1-cyclohexyl-2-(2-fluoro-4-[[2-morpholin-4-yl-5-(2-oxopiperidin-1-yl)benzyl]oxy]phenyl)-1H-benzimidazole-5-carboxylic acid [Hirashima 2007]; 0.000099 mM for 1-cyclohexyl-2-[2-fluoro-4-([5-[(methoxyacetyl)(methyl)amino]-2-morpholin-4-ylbenzyl]oxy)phenyl]-1H-benzimidazole-5-carboxylic acid [Hirashima 2007]; 0.0001 mM for 2-[4-[(5-chloro-2-morpholin-4-ylbenzyl)oxy]-2-fluorophenyl]-1-cyclohexyl-1H-benzimidazole-5-carboxylic acid [Hirashima 2007]; 0.00011 mM for 2-(4-[[2-(4-acetylpiperazin-1-yl)-5-(2-oxopyrrolidin-1-yl)benzyl]oxy]-2-fluorophenyl)-1-cyclohexyl-1H-benzimidazole-5-carboxylic acid [Hirashima 2007]; 0.00013 mM for 1-cyclohexyl-2-(2-fluoro-4-[[2-(4-methylpiperazin-1-yl)-5-(2-oxopyrrolidin-1-yl)benzyl]oxy]phenyl)-1H-benzimidazole-5-carboxylic acid [Hirashima 2007]; 0.00013 mM for 1-cyclohexyl-2-[2-fluoro-4-[(2-morpholin-4-ylbenzyl)oxy]phenyl]-1H-benzimidazole-5-carboxylic acid [Hirashima 2007]
IC50 in Hepacivirus C: 0.00015 mM for 1-cyclohexyl-2-(2-fluoro-4-[[2-(4-hydroxypiperidin-1-yl)-5-(2-oxopyrrolidin-1-yl)benzyl]oxy]phenyl)-1H-benzimidazole-5-carboxylic acid [Hirashima 2007]; 0.00015 mM for 1-cyclohexyl-2-(2-fluoro-4-[[5-(2-oxopyrrolidin-1-yl)-2-piperidin-1-ylbenzyl]oxy]phenyl)-1H-benzimidazole-5-carboxylic acid [Hirashima 2007]; 0.00018 mM for 2-(4-[[2-(4-carboxypiperidin-1-yl)-5-(2-oxopyrrolidin-1-yl)benzyl]oxy]-2-fluorophenyl)-1-cyclohexyl-1H-benzimidazole-5-carboxylic acid [Hirashima 2007]; 0.00023 mM for 2-(4-[[2-(4-chlorophenoxy)-5-(2-oxopyrrolidin-1-yl)benzyl]oxy]-2-fluorophenyl)-1-cyclohexyl-1H-benzimidazole-5-carboxylic acid [Hirashima 2007]; 0.00041 mM for 1-cyclohexyl-2-(2-fluoro-4-[[2-methoxy-5-(2-oxopyrrolidin-1-yl)benzyl]oxy]phenyl)-1H-benzimidazole-5-carboxylic acid [Hirashima 2007]; 0.001 mM for 1-cyclohexyl-2-(2-fluoro-4-[[2-(3-oxomorpholin-4-yl)-5-(2-oxopyrrolidin-1-yl)benzyl]oxy]phenyl)-1H-benzimidazole-5-carboxylic acid [Hirashima 2007]; 0.000002 mM for N-[3-[4-hydroxy-1-(3-methylbutyl)-2-oxo-1,2-dihydro-1,8-naphthyridin-3-yl]-1,1-dioxido-4H-1,2,4-benzothiadiazin-7-yl]methanesulfonamide [Donner 2008]; 0.000006 mM for N-(3-[4-hydroxy-1-(3-methylbutyl)-2-oxo-5-[(1E)-prop-1-en-1-yl]-1,2-dihydropyridin-3-yl]-1,1-dioxido-4H-1,2,4-benzothiadiazin-7-yl)methanesulfonamide [Donner 2008]; 0.000008 mM for N-[3-[5-furan-2-yl-4-hydroxy-1-(3-methylbutyl)-2-oxo-1,2-dihydropyridin-3-yl]-1,1-dioxido-4H-1,2,4-benzothiadiazin-7-yl]methanesulfonamide [Donner 2008]; 0.000011 mM for N-[3-[4-hydroxy-1-(3-methylbutyl)-2-oxo-5-thiophen-2-yl-1,2-dihydropyridin-3-yl]-1,1-dioxido-4H-1,2,4-benzothiadiazin-7-yl]methanesulfonamide [Donner 2008]; 0.000024 mM for N-[3-[5-ethenyl-4-hydroxy-1-(3-methylbutyl)-2-oxo-1,2-dihydropyridin-3-yl]-1,1-dioxido-4H-1,2,4-benzothiadiazin-7-yl]methanesulfonamide [Donner 2008]; 0.000055 mM for N-[3-[5-bromo-4-hydroxy-1-(3-methylbutyl)-2-oxo-1,2-dihydropyridin-3-yl]-1,1-dioxido-4H-1,2,4-benzothiadiazin-7-yl]methanesulfonamide [Donner 2008]; 0.000067 mM for N-(3-[4-hydroxy-1-(3-methylbutyl)-2-oxo-5-[(1E)-pent-1-en-1-yl]-1,2-dihydropyridin-3-yl]-1,1-dioxido-4H-1,2,4-benzothiadiazin-7-yl)methanesulfonamide [Donner 2008]; 0.000274 mM for N-[3-[4-hydroxy-1-(3-methylbutyl)-2-oxo-1,2-dihydropyridin-3-yl]-1,1-dioxido-4H-1,2,4-benzothiadiazin-7-yl]methanesulfonamide [Donner 2008]; 0.00028 mM for N-[3-[5-acetyl-4-hydroxy-1-(3-methylbutyl)-2-oxo-1,2-dihydropyridin-3-yl]-1,1-dioxido-4H-1,2,4-benzothiadiazin-7-yl]methanesulfonamide [Donner 2008]
IC50 in Hepacivirus C: 0.000406 mM for N-(3-[5-[(1E)-3,3-dimethylbut-1-en-1-yl]-4-hydroxy-1-(3-methylbutyl)-2-oxo-1,2-dihydropyridin-3-yl]-1,1-dioxido-4H-1,2,4-benzothiadiazin-7-yl)methanesulfonamide [Donner 2008]; 0.000425 mM for N-[3-[4-hydroxy-1-(3-methylbutyl)-2-oxo-5-phenyl-1,2-dihydropyridin-3-yl]-1,1-dioxido-4H-1,2,4-benzothiadiazin-7-yl]methanesulfonamide [Donner 2008]; 0.00048 mM for N-(3-[4-hydroxy-5-[(E)-2-(4-methoxyphenyl)ethenyl]-1-(3-methylbutyl)-2-oxo-1,2-dihydropyridin-3-yl]-1,1-dioxido-4H-1,2,4-benzothiadiazin-7-yl)methanesulfonamide [Donner 2008]; 0.000005 mM for (4S,5R)-1-[(4-tert-butyl-3-methoxyphenyl)carbonyl]-4-carbamoyl-2-(2-methylpropyl)-5-(1,3-thiazol-2-yl)-L-proline [Slater 2007]; 0.000014 mM for (4S,5R)-1-[(3-bromo-4-tert-butylphenyl)carbonyl]-4-carbamoyl-2-(2-methylpropyl)-5-(1,3-thiazol-2-yl)-L-proline [Slater 2007]; 0.00002 mM for (4S,5R)-1-[(4-tert-butyl-3-chlorophenyl)carbonyl]-4-carbamoyl-2-(2-methylpropyl)-5-(1,3-thiazol-2-yl)-L-proline [Slater 2007]; 0.00043 mM for (4S,5R)-1-[(4-tert-butyl-3-methoxyphenyl)carbonyl]-4-(ethoxymethyl)-2-(2-methylpropyl)-5-(1,3-thiazol-2-yl)-L-proline [Slater 2007]; 0.00044 mM for (4S,5R)-1-[(4-tert-butyl-3-methoxyphenyl)carbonyl]-4-(methoxymethyl)-2-(2-methylpropyl)-5-(1,3-thiazol-2-yl)-L-proline [Slater 2007]; 0.00073 mM for (4S,5R)-1-[(4-tert-butyl-3-methoxyphenyl)carbonyl]-4-(hydroxymethyl)-2-(2-methylpropyl)-5-(1,3-thiazol-2-yl)-L-proline [Slater 2007]; 0.00097 mM for (4S,5R)-1-[(4-tert-butylphenyl)carbonyl]-4-carbamoyl-2-(2-methylpropyl)-5-(1,3-thiazol-2-yl)-L-proline [Slater 2007]; 0.001 mM for (4R,5R)-1-[(4-tert-butyl-3-methoxyphenyl)carbonyl]-4-(hydroxymethyl)-2-(2-methylpropyl)-5-(1,3-thiazol-2-yl)-L-proline [Slater 2007]; 0.0011 mM for (2S,4S,5R)-1-[(4-tert-butylphenyl)carbonyl]-2-(2-methylpropyl)-5-thiophen-2-ylpyrrolidine-2,4-dicarboxylic acid [Slater 2007]; 0.0023 mM for (5R)-1-[(4-tert-butyl-3-methoxyphenyl)carbonyl]-4-(methoxymethyl)-2-(2-methylpropyl)-5-(1,3-thiazol-2-yl)-L-proline [Slater 2007]; 0.0032 mM for (4R,5R)-1-[(4-tert-butyl-3-methoxyphenyl)carbonyl]-4-(ethoxymethyl)-2-(2-methylpropyl)-5-(1,3-thiazol-2-yl)-L-proline [Slater 2007]; 0.0038 mM for (2S,4S,5R)-1-[(4-tert-butylphenyl)carbonyl]-2-(2-methylpropyl)-5-(1,3-thiazol-2-yl)pyrrolidine-2,4-dicarboxylic acid [Slater 2007]; 0.02 mM for (2S,4S,5R)-2-(2-methylpropyl)-5-thiophen-2-yl-1-[[4-(trifluoromethyl)phenyl]carbonyl]pyrrolidine-2,4-dicarboxylic acid [Slater 2007]; 0.00009 mM for 2'-C-methylcytidine (clinical isolate GT-1a) [Ali 2008]
IC50 in Hepacivirus C: 0.00011 mM for beta-D-2'-deoxy-2'-fluoro-2'-C-methylcytidine (clinical isolate GT-1b) [Ali 2008]; 0.00013 mM for beta-D-2'-deoxy-2'-fluoro-2'-C-methylcytidine (clinical isolate GT-1a) [Ali 2008]; 0.00018 mM for 2'-C-methylcytidine (clinical isolate GT-1b) [Ali 2008]; 0.0007 mM for beta-D-2'-deoxy-2'-fluoro-2'-C-methylcytidine (mutant S282T) [Ali 2008]; 0.01 mM for 2'-C-methylcytidine (mutant S282T) [Ali 2008]; 0.000025 mM for N-[3-[(4aR,7aS)-1-(4-fluorobenzyl)-4-hydroxy-2-oxo-2,4a,5,6,7,7a-hexahydro-1H-cyclopenta[b]pyridin-3-yl]-1,1-dioxido-4H-1,2,4-benzothiadiazin-7-yl]methanesulfonamide (above) [Ellis 2009]; 0.000025 mM for N-[3-[(5R)-1-cyclobutyl-5-(2-cyclopropylethyl)-4-hydroxy-5-methyl-2-oxo-1,2,5,6-tetrahydropyridin-3-yl]-1,1-dioxido-4H-1,2,4-benzothiadiazin-7-yl]methanesulfonamide (above) [Ellis 2009]; 0.000025 mM for N-[3-[(6S)-6-ethyl-1-(4-fluorobenzyl)-4-hydroxy-2-oxo-1,2,5,6-tetrahydropyridin-3-yl]-1,1-dioxido-4H-1,2,4-benzothiadiazin-7-yl]methanesulfonamide (above) [Ellis 2009]; 0.000026 mM for N-[3-[(6R)-1-(4-fluorobenzyl)-4-hydroxy-6-(1-methylethyl)-2-oxo-1,2,5,6-tetrahydropyridin-3-yl]-1,1-dioxido-4H-1,2,4-benzothiadiazin-7-yl]methanesulfonamide [Ellis 2009]; 0.000037 mM for N-[3-[(4R)-5-(4-fluorobenzyl)-8-hydroxy-4-methyl-6-oxo-5-azaspiro[2.5]oct-7-en-7-yl]-1,1-dioxido-4H-1,2,4-benzothiadiazin-7-yl]methanesulfonamide [Ellis 2009]; 0.000042 mM for N-[3-[(6R)-6-ethyl-1-(4-fluorobenzyl)-4-hydroxy-2-oxo-1,2,5,6-tetrahydropyridin-3-yl]-1,1-dioxido-4H-1,2,4-benzothiadiazin-7-yl]methanesulfonamide [Ellis 2009]; 0.000042 mM for N-[3-[(6R)-6-tert-butyl-1-(4-fluorobenzyl)-4-hydroxy-2-oxo-1,2,5,6-tetrahydropyridin-3-yl]-1,1-dioxido-4H-1,2,4-benzothiadiazin-7-yl]methanesulfonamide [Ellis 2009]; 0.000044 mM for N-[3-[(5R)-1-cyclobutyl-4-hydroxy-5-methyl-5-(3-methylbutyl)-2-oxo-1,2,5,6-tetrahydropyridin-3-yl]-1,1-dioxido-4H-1,2,4-benzothiadiazin-7-yl]methanesulfonamide [Ellis 2009]; 0.000045 mM for N-[3-[(5S)-5-ethyl-1-(4-fluorobenzyl)-4-hydroxy-5-methyl-2-oxo-1,2,5,6-tetrahydropyridin-3-yl]-1,1-dioxido-4H-1,2,4-benzothiadiazin-7-yl]methanesulfonamide [Ellis 2009]; 0.000048 mM for N-[3-[(5R)-1-cyclopentyl-5-ethyl-4-hydroxy-5-(3-methylbutyl)-2-oxo-1,2,5,6-tetrahydropyridin-3-yl]-1,1-dioxido-4H-1,2,4-benzothiadiazin-7-yl]methanesulfonamide [Ellis 2009]; 0.000049 mM for N-[3-[(5R)-5-butyl-1-cyclobutyl-4-hydroxy-5-methyl-2-oxo-1,2,5,6-tetrahydropyridin-3-yl]-1,1-dioxido-4H-1,2,4-benzothiadiazin-7-yl]methanesulfonamide [Ellis 2009]; 0.000057 mM for N-[3-[(5R)-1-cyclopentyl-5-(2-cyclopropylethyl)-4-hydroxy-5-methyl-2-oxo-1,2,5,6-tetrahydropyridin-3-yl]-1,1-dioxido-4H-1,2,4-benzothiadiazin-7-yl]methanesulfonamide [Ellis 2009]
IC50 in Hepacivirus C: 0.000061 mM for N-[3-[(5R)-1-cyclopentyl-4-hydroxy-5-methyl-5-(3-methylbutyl)-2-oxo-1,2,5,6-tetrahydropyridin-3-yl]-1,1-dioxido-4H-1,2,4-benzothiadiazin-7-yl]methanesulfonamide [Ellis 2009]; 0.000061 mM for N-[3-[(6S)-6-(1-ethylpropyl)-1-(4-fluorobenzyl)-4-hydroxy-2-oxo-1,2,5,6-tetrahydropyridin-3-yl]-1,1-dioxido-4H-1,2,4-benzothiadiazin-7-yl]methanesulfonamide [Ellis 2009]; 0.000068 mM for N-[3-[(5R)-1-cyclopropyl-4-hydroxy-5-methyl-5-(3-methylbutyl)-2-oxo-1,2,5,6-tetrahydropyridin-3-yl]-1,1-dioxido-4H-1,2,4-benzothiadiazin-7-yl]methanesulfonamide [Ellis 2009]; 0.000075 mM for N-[3-[(5R)-1-cyclopropyl-5-(3,3-dimethylbutyl)-4-hydroxy-5-methyl-2-oxo-1,2,5,6-tetrahydropyridin-3-yl]-1,1-dioxido-4H-1,2,4-benzothiadiazin-7-yl]methanesulfonamide [Ellis 2009]; 0.000085 mM for N-[3-[1-(4-fluorobenzyl)-4-hydroxy-5,5-dimethyl-2-oxo-1,2,5,6-tetrahydropyridin-3-yl]-1,1-dioxido-4H-1,2,4-benzothiadiazin-7-yl]methanesulfonamide [Ellis 2009]; 0.0001 mM for N-[3-[(6S)-1-(4-fluorobenzyl)-6-(4-fluorophenyl)-4-hydroxy-2-oxo-1,2,5,6-tetrahydropyridin-3-yl]-1,1-dioxido-4H-1,2,4-benzothiadiazin-7-yl]methanesulfonamide [Ellis 2009]; 0.00011 mM for N-[3-[(5R)-1-cyclobutyl-4-hydroxy-5-methyl-2-oxo-5-propyl-1,2,5,6-tetrahydropyridin-3-yl]-1,1-dioxido-4H-1,2,4-benzothiadiazin-7-yl]methanesulfonamide [Ellis 2009]; 0.00012 mM for N-[3-[(5R)-1-cyclopentyl-4-hydroxy-5-(3-methylbutyl)-2-oxo-1,2,5,6-tetrahydropyridin-3-yl]-1,1-dioxido-4H-1,2,4-benzothiadiazin-7-yl]methanesulfonamide [Ellis 2009]; 0.00012 mM for N-[3-[(5R)-6-(4-fluorobenzyl)-9-hydroxy-5-methyl-7-oxo-6-azaspiro[3.5]non-8-en-8-yl]-1,1-dioxido-4H-1,2,4-benzothiadiazin-7-yl]methanesulfonamide [Ellis 2009]; 0.00015 mM for N-[3-[6-(4-fluorobenzyl)-9-hydroxy-7-oxo-6-azaspiro[4.5]dec-8-en-8-yl]-1,1-dioxido-4H-1,2,4-benzothiadiazin-7-yl]methanesulfonamide [Ellis 2009]; 0.00017 mM for N-[3-[(5R)-1-cyclobutyl-5-(3,3-dimethylbutyl)-4-hydroxy-5-methyl-2-oxo-1,2,5,6-tetrahydropyridin-3-yl]-1,1-dioxido-4H-1,2,4-benzothiadiazin-7-yl]methanesulfonamide [Ellis 2009]; 0.00017 mM for N-[3-[(5R)-1-cyclohexyl-4-hydroxy-5-methyl-5-(3-methylbutyl)-2-oxo-1,2,5,6-tetrahydropyridin-3-yl]-1,1-dioxido-4H-1,2,4-benzothiadiazin-7-yl]methanesulfonamide [Ellis 2009]; 0.00017 mM for N-[3-[(6R)-1-(4-fluorobenzyl)-4-hydroxy-2-oxo-6-phenyl-1,2,5,6-tetrahydropyridin-3-yl]-1,1-dioxido-4H-1,2,4-benzothiadiazin-7-yl]methanesulfonamide [Ellis 2009]; 0.00018 mM for N-[3-[1-(4-fluorobenzyl)-4-hydroxy-2-oxo-1,2,5,6-tetrahydropyridin-3-yl]-1,1-dioxido-4H-1,2,4-benzothiadiazin-7-yl]methanesulfonamide [Ellis 2009]
IC50 in Hepacivirus C: 0.00022 mM for N-[3-[7-(4-fluorobenzyl)-10-hydroxy-8-oxo-7-azaspiro[4.5]dec-9-en-9-yl]-1,1-dioxido-4H-1,2,4-benzothiadiazin-7-yl]methanesulfonamide [Ellis 2009]; 0.00065 mM for N-[3-[(5R)-1-cyclopentyl-4-hydroxy-5-(3-methylbut-2-en-1-yl)-2-oxo-1,2,5,6-tetrahydropyridin-3-yl]-1,1-dioxido-4H-1,2,4-benzothiadiazin-7-yl]methanesulfonamide [Ellis 2009]; 0.0014 mM for N-[3-[(5S)-1-(4-fluorobenzyl)-4-hydroxy-5-(3-methylbut-2-en-1-yl)-2-oxo-1,2,5,6-tetrahydropyridin-3-yl]-1,1-dioxido-4H-1,2,4-benzothiadiazin-7-yl]methanesulfonamide [Ellis 2009]; 0.0008 mM for 4-chloro-2-(4-nitrophenyl)-3H-imidazo[4,5-g]quinoline (pH 7.0, 22°C) [Carta 2011]; 0.004 mM for 2,4-dioxo-4-phenylbutanoic acid (30°C, pH 8.0) [Ryu 2010]
KM in Hepacivirus C: 0.00028 mM for CTP (pH 7.5, 22°C, HCV 3'-end as template) [Lohmann 1998]; 0.00054 mM for GTP (pH 7.5, 22°C, HCV 3'-end as template) [Lohmann 1998]; 0.0029 mM for GTP (pH 7.5, 22°C, HCV 3'-end as template) [Lohmann 1998]; 0.00297 mM for GTP (pH 7.5, 22°C, poly(C)/oligo(G) as template) [Lohmann 1998]; 0.0108 mM for ATP (pH 7.5, 22°C, HCV 3'-end as template) [Lohmann 1998]; 0.022 mM for UTP (pH 7.5, 22°C, poly(A)/oligo(U) as template) [Lohmann 1998]; 0.052 mM for GTP (poly(C)-oligo(G) as template) [Ferrari 1999]; 0.00019 mM for GTP (pH 7.5, 23°C, deletion mutant DELTAC21, poly(C)-oligo(G)18 as template) [Tomei 2000]; 0.00027 mM for GTP (pH 7.5, 23°C, full-length enzyme, poly(C)-oligo(G)18 as template) [Tomei 2000]; 0.0049 mM for UTP (pH 7.5, 23°C, full-length enzyme, poly(A)-oligo(U)18 as template) [Tomei 2000]; 0.0054 mM for UTP (pH 7.5, 23°C, deletion mutant DELTAC21, poly(A)-oligo(U)18 as template) [Tomei 2000]; effect of Mg2+ and Mn2+ on the Km-value for polyC/oligoG and polyA/oligodT [Alaoui-Lsmaili 2000]; 0.0006 mM for CTP (pH 7.5, 23°C, reaction with heteropolymeric template T500, C-terminally truncated enzyme form NS5B(DELTA21)) [Carroll 2000]; 0.0006 mM for UTP (pH 7.5, 23°C, reaction with heteropolymeric template T500, C-terminally truncated enzyme form NS5B(DELTA21)) [Carroll 2000]; 0.0014 mM for GTP (pH 7.5, 23°C, reaction with heteropolymeric template T500, C-terminally truncated enzyme form NS5B(DELTA21)) [Carroll 2000]; 0.0029 mM for ATP (pH 7.5, 23°C, reaction with heteropolymeric template T500, C-terminally truncated enzyme form NS5B(DELTA21)) [Carroll 2000]; 0.0057 mM for UTP (pH 7.5, 23°C, C-terminally truncated enzyme form NS5B(DELTA21), reaction with dT16/poly(rA)) [Carroll 2000]; 0.013 mM for UTP (pH 7.5, 23°C, full-length enzyme, reaction with dT16/poly(rA)) [Carroll 2000]; 0.0035 mM for GTP (pH 8.2, 25°C, enzyme form DELTA21 that lacks the C-terminal 21 hydrophobic residues) [Ranjith-Kumar 2004]; 5.05 mM for GTP (pH 8.2, 25°C, mutant enzyme) [Ranjith-Kumar 2004]; 10.1 mM for GTP (pH 8.2, 25°C, mutant enzyme) [Ranjith-Kumar 2004]; 11.25 mM for GTP (pH 8.2, 25°C, mutant enzyme) [Ranjith-Kumar 2004]; 15.3 mM for GTP (pH 8.2, 25°C, mutant enzyme R158A) [Ranjith-Kumar 2004]; 25.9 mM for GTP (pH 8.2, 25°C, mutant enzyme) [Ranjith-Kumar 2004]; 33.8 mM for GTP (pH 8.2, 25°C, mutant enzyme) [Ranjith-Kumar 2004]; 0.039 mM for CTP (pH 7.5, 30°C) [Jin 2012]; 0.005 mM for UTP (30°C, pH 8.0) [Ryu 2010]
kcat in Hepacivirus C: the enzyme is able to copy long heteropolymeric templates with an elongation rate of 150-200 nucleotides per min at 22°C [Lohmann 1998]; 0.005 s-1 for GTP (poly(C)-oligo(G) as template) [Ferrari 1999]; 0.0005 s-1 for GTP (pH 7.5, 23°C, full-length enzyme, poly(C)-oligo(G)18 as template) [Tomei 2000]; 0.00108 s-1 for GTP (pH 7.5, 23°C, deletion mutant DELTAC21, poly(C)-oligo(G)18 as template) [Tomei 2000]; 0.00373 s-1 for UTP (pH 7.5, 23°C, full-length enzyme, poly(A)-oligo(U)18 as template) [Tomei 2000]; 0.00583 s-1 for UTP (pH 7.5, 23°C, deletion mutant DELTAC21, poly(A)-oligo(U)18 as template) [Tomei 2000]; 0.000105 s-1 for ATP (pH 7.5, 23°C, reaction with heteropolymeric template T500, C-terminally truncated enzyme form NS5B(DELTA21)) [Carroll 2000]; 0.000133 s-1 for CTP (pH 7.5, 23°C, reaction with heteropolymeric template T500, C-terminally truncated enzyme form NS5B(DELTA21)) [Carroll 2000]; 0.000167 s-1 for UTP (pH 7.5, 23°C, reaction with heteropolymeric template T500, C-terminally truncated enzyme form NS5B(DELTA21)) [Carroll 2000]; 0.000383 s-1 for GTP (pH 7.5, 23°C, reaction with heteropolymeric template T500, C-terminally truncated enzyme form NS5B(DELTA21)) [Carroll 2000]; 0.00167 s-1 for UTP (pH 7.5, 23°C, full-length enzyme, reaction with dT16/poly(rA)) [Carroll 2000]; 0.0272 s-1 for UTP (pH 7.5, 23°C, C-terminally truncated enzyme form NS5B(DELTA21), reaction with dT16/poly(rA)) [Carroll 2000]; 16 s-1 for CTP (pH 7.5, 30°C) [Jin 2012]
kcat/KM in Hepacivirus C: 410 mM-1 s-1 for CTP (pH 7.5, 30°C) [Jin 2012]
Specific activity in Hepacivirus C: 0.00035 µmol/min/mg [Yamashita 1998]; 0.025 µmol/min/mg (truncated enzyme form NS5B(DELTA21)) [Carroll 2000]; relative activity of mutant enzymes compared to the wild-type enzyme, overview [Ali 2008]
Function in Hepacivirus C: malfunction (mutations in the hepatitis C virus polymerase that increase RNA binding can confer resistance to cyclosporine A, an inhibitor that is used as therpeutic against HCV-induced acute and chronic liver disease) [Liu 2009a]; metabolism (key enzyme involved in vrial replication) [Kanamori 2010]; viral enzymes contain unique structure elements on the N-terminus of the molecule that are not common for polymerases of other types. The element that is adjacent to the N-terminus of the subdomain fingers, and is therefore sometimes called the fingertips, interacts with the C-terminal subdomain (thumb), resulting in transformation of the catalytic cavity into the passthrough tunnel. Therefore, this structure is called a closed hand, in contrast to such structures as prokaryotic DNA polymerases or reverse transcriptase in which the catalytic cavity has the shape of an open trough, i.e. the fingers and thumb subdomains are distanced (the structure of an open hand), structural elements of viral rNA polymerases, overview. Formation of the active site by palm conservative elements. Molecular dynamics of hepatitis C virus RdRP, when interacting with the molecule of a specific inhibitor that binds to the thumb subdomain, show that the ligand binding significantly reduces the ability of the polymerase to change its conformation [Shatskaya 2013b]; overall enzyme structure analysis from crystal structure, PDB IDs 2XXD and 4E76. Structure solution of RdRP-RNA-rNTP complexes, overview [Garriga 2013]; physiological function (role of motif B loop in allosteric regulation of RNA-dependent RNA polymerization activity, allosteric factors regulating B-loop dynamics) [Garriga 2013]; drug target (since virally-encoded RNA-dependent RNA polymerases of RNA viruses synthesizes new genomes in the infected host they are prime targets for antiviral therapy) [Ben Ouirane 2019]; physiological function (virally-encoded RNA-dependent RNA polymerases of RNA viruses synthesizes new genomes in the infected host) [Ben Ouirane 2019]; physiological function (the enzyme catalyzes the replication of the hepatitis C virus genome) [Villalba 2020]; drug target (inhibition of the viral RNA-dependent RNA polymerase (RdRp) to resolve chronic infection is a useful therapeutic strategy against Hepatitis C virus) [Mittal 2020]
Localisation in Hepacivirus C: soluble (to improve the solubility of NS5B, the hydrophobic C-terminus containing 21 amino acids is removed, yielding a truncated NS5B which is highly soluble and monodispersed in the absence of detergents) [Ferrari 1999]; the C-termimnal region of NS5B, which is dispensable for the RNA-dependent RNA polymerase activity, dramatically affects the subcellular localization of NS5B retaining it in perinuclear sites in transiently overexpressed mammalian cells. The C-terminal region of NS5B, especially the putative anchoring domain has a role in retaining the protein in the cytoplasm [Yamashita 1998]
Post-translational modification in Hepacivirus C: phosphoprotein (RdRp phosphorylation by PRK2 is required for activation and RNA replication) [Kim 2009]
Variants in Hepacivirus C: a hexahistidine affinity-tagged NS5B fusion protein is expressed with recombinant baculoviruses in insect cells [Lohmann 1998]; C-terminal hydrophobic domain deletion mutant, NS5B DELTAC21, shows increased solubility, the deletion also positively affects the polymerase activity [Tomei 2000]; C274A (mutation completely abolishes RNA-dependent RNA polymerase activity) [Qin 2001]; E18A (mutation completely abolishes RNA-dependent RNA polymerase activity) [Qin 2001]; H502A (mutation completely abolishes RNA-dependent RNA polymerase activity) [Qin 2001]; mutant cm20t in which 7 amino acids in a row are changed to AAASAAA from aa17-23, is totally defective in RNA-dependent RNA polymerase activity [Qin 2001]; mutant cm1940t in which 7 amino acids in a row are changed to AAASAAA from aa191-197, is totally defective in RNA-dependent RNA polymerase activity [Qin 2001]; mutant enzymes cm2t and cm3t are totally defective in RNA-dependent RNA polymerase activity [Qin 2001]; mutant enzyme cm223t in which 7 amino acids in a row are changed to AAASAAA from aa220-226, shows 50% of the activity of the wild-type enzyme [Qin 2001]; Y191A (mutation completely abolishes RNA-dependent RNA polymerase activity) [Qin 2001]; Y276A (mutation completely abolishes RNA-dependent RNA polymerase activity) [Qin 2001]; deletion of only 19 amino acids from the amino terminus severely reduces the polymerase activity, which is completely abolished when 40 amino acids are removed. Truncations from the carboxy terminus are less deleterious [Lohmann 1997]; soluble Hepatitis C virus NS5B in the glutathione S-transferase-fused form NS5Bt which lacks the C-terminal 21 amino acid residues, expressed in Escherichia coli. The recombinant soluble enzyme exhibits RNA-dependent RNA polymerase activity in vitro which is dependent on template and primer, but it does not exhibit the terminal transferase activity [Yamashita 1998]; removal of the C21 domain enhances the enzyme stability. Whereas RNA synthesis by the full-length enzyme remains relatively constant at 12-100 mM KCl, synthesis by DELTA21 truncation mutatnt rapidly decreases at KCl concentrations greater than 12 mM. Binding by DELTA21 mutant but not full-length enzyme decreases proportionally as the KCl concentration increases from 25 to 200 mM. The truncation mutant becomes severely inhibited at elevated NTP concentrations, which most likely is due to competitive binding of the noncomplementary nucleotide to the polymerase catalytic center [Vo 2004]

References:
[Lohmann 1998] Lohmann, V.; Roos, A.; Körner, F.; Koch, J.O.; Bartenschlager, R. Biochemical and kinetic analyses of NS5B RNA-dependent RNA polymerase of the Hepatitis C virus (1998), Virology, 249, 108-118.
[Ferrari 1999] Ferrari, E.; Wright-Minogue, J.; Fang, J.W.; Baroudy, B.M.; Lau, J.Y.; Hong, Z. Characterization of soluble Hepatitis C virus RNA-dependent RNA polymerase expressed in Escherichia coli (1999), J. Virol., 73, 1649-1654.
[Tomei 2000] Tomei, L.; Vitale, R.L.; Incitti, I.; Serafini, S.; Altamura, S.; Vitelli, A.; De Francesco, R. Biochemical characterization of a Hepatitis C virus RNA-dependent RNA polymerase mutant lacking the C-terminal hydrophobic sequence (2000), J. Gen. Virol., 81, 759-767.
[Qin 2001] Qin, W.; Yamashita, T.; Shirota, Y.; Lin, Y.; Wei, W.; Murakami, S. Mutational analysis of the structure and functions of Hepatitis C virus RNA-dependent RNA polymerase (2001), Hepatology, 33, 728-737.
[Lohmann 1997] Lohmann, V.; Korner, F.; Herian, U.; Bartenschlager, R. Biochemical properties of Hepatitis C virus NS5B RNA-dependent RNA polymerase and identification of amino acid sequence motifs essential for enzymic activity (1997), J. Virol., 71, 8416-8428.
[Alaoui-Lsmaili 2000] Alaoui-Lsmaili, M.H.; Hamel, M.; L'Heureux, L.; Nicolas, O.; Bilimoria, D.; Labonte, P.; Mounir, S.; Rando, R.F. The Hepatitis C virus NS5B RNA-dependent RNA polymerase activity and susceptibility to inhibitors is modulated by metal cations (2000), J. Hum. Virol., 3, 306-316.
[Yamashita 1998] Yamashita, T.; Kaneko, S.; Shirota, Y.; Qin, W.; Nomura, T.; Kobayashi, K.; Murakami, S. RNA-dependent RNA polymerase activity of the soluble recombinant Hepatitis C virus NS5B protein truncated at the C-terminal region (1998), J. Biol. Chem., 273, 15479-15486.
[Carroll 2000] Carroll, S.S.; Sardana, V.; Yang, Z.; Jacobs, A.R.; Mizenko, C.; Hall, D.; Hill, L.; Zugay-Murphy, J.; Kuo, L.C. Only a small fraction of purified hepatitis C RNA-dependent RNA polymerase is catalytically competent: implications for viral replication and in vitro assays (2000), Biochemistry, 39, 8243-8249.
[Vo 2004] Vo, N.V.; Tuler, J.R.; Lai, M.M.C. Enzymatic characterization of the full-length and C-terminally truncated Hepatitis C virus RNA polymerases: function of the last 21 amino acids of the C terminus in template binding and RNA synthesis (2004), Biochemistry, 43, 10579-10591.
[Ranjith-Kumar 2004] Ranjith-Kumar, C.T.; Sarisky, R.T.; Gutshall, L.; Thomson, M.; Kao, C.C. De novo initiation pocket mutations have multiple effects on hepatitis C virus RNA-dependent RNA polymerase activities (2004), J. Virol., 78, 12207-12217.
[Koch 2007] Koch, U.; Narjes, F. Recent progress in the development of inhibitors of the hepatitis C virus RNA-dependent RNA polymerase (2007), Curr. Top. Med. Chem., 7, 1302-1329.
[Lee 2006] Lee, G.; Piper, D.E.; Wang, Z.; Anzola, J.; Powers, J.; Walker, N.; Li, Y. Novel inhibitors of hepatitis C virus RNA-dependent RNA polymerases (2006), J. Mol. Biol., 357, 1051-1057.
[Shi 2008] Shi, S.T.; Herlihy, K.J.; Graham, J.P.; Fuhrman, S.A.; Doan, C.; Parge, H.; Hickey, M.; Gao, J.; Yu, X.; Chau, F.; Gonzalez, J.; Li, H.; Lewis, C.; Patick, A.K.; Duggal, R. In vitro resistance study of AG-021541, a novel nonnucleoside inhibitor of the hepatitis C virus RNA-dependent RNA polymerase (2008), Antimicrob. Agents Chemother., 52, 675-683.
[Burton 2007] Burton, G.; Ku, T.W.; Carr, T.J.; Kiesow, T.; Sarisky, R.T.; Lin-Goerke, J.; Hofmann, G.A.; Slater, M.J.; Haigh, D.; Dhanak, D.; Johnson, V.K.; Parry, N.R.; Thommes, P. Studies on acyl pyrrolidine inhibitors of HCV RNA-dependent RNA polymerase to identify a molecule with replicon antiviral activity (2007), Bioorg. Med. Chem. Lett., 17, 1930-1933.
[Hirashima 2007] Hirashima, S.; Oka, T.; Ikegashira, K.; Noji, S.; Yamanaka, H.; Hara, Y.; Goto, H.; Mizojiri, R.; Niwa, Y.; Noguchi, T.; Ando, I.; Ikeda, S.; Hashimoto, H. Further studies on hepatitis C virus NS5B RNA-dependent RNA polymerase inhibitors toward improved replicon cell activities: benzimidazole and structurally related compounds bearing the 2-morpholinophenyl moiety (2007), Bioorg. Med. Chem. Lett., 17, 3181-3186.
[Donner 2008] Donner, P.L.; Xie, Q.; Pratt, J.K.; Maring, C.J.; Kati, W.; Jiang, W.; Liu, Y.; Koev, G.; Masse, S.; Montgomery, D.; Molla, A.; Kempf, D.J. Des-A-ring benzothiadiazines: inhibitors of HCV genotype 1 NS5B RNA-dependent RNA polymerase (2008), Bioorg. Med. Chem. Lett., 18, 2735-2738.
[Slater 2007] Slater, M.J.; Amphlett, E.M.; Andrews, D.M.; Bravi, G.; Burton, G.; Cheasty, A.G.; Corfield, J.A.; Ellis, M.R.; Fenwick, R.H.; Fernandes, S.; Guidetti, R.; Haigh, D.; Hartley, C.D.; Howes, P.D.; Jackson, D.L.; Jarvest, R.L.; Lovegrove, V.L.; Medhurst, K.J.; Parry, N.R.; Price, H.; Shah, P.; Singh, O.M.; Stocker, R. Optimization of novel acyl pyrrolidine inhibitors of hepatitis C virus RNA-dependent RNA polymerase leading to a development candidate (2007), J. Med. Chem., 50, 897-900.
[Ali 2008] Ali, S.; Leveque, V.; Le Pogam, S.; Ma, H.; Philipp, F.; Inocencio, N.; Smith, M.; Alker, A.; Kang, H.; Najera, I.; Klumpp, K.; Symons, J.; Cammack, N.; Jiang, W.R. Selected replicon variants with low-level in vitro resistance to the hepatitis C virus NS5B polymerase inhibitor PSI-6130 lack cross-resistance with R1479 (2008), Antimicrob. Agents Chemother., 52, 4356-4369.
[Ellis 2009] Ellis, D.A.; Blazel, J.K.; Tran, C.V.; Ruebsam, F.; Murphy, D.E.; Li, L.S.; Zhao, J.; Zhou, Y.; McGuire, H.M.; Xiang, A.X.; Webber, S.E.; Zhao, Q.; Han, Q.; Kissinger, C.R.; Lardy, M.; Gobbi, A.; Showalter, R.E.; Shah, A.M.; Tsan, M.; Patel, R.A.; LeBrun, L.A.; Kamran, R.; Bartkowski, D.M.; Nolan, T.G.; Norris, D.A.; S, S.e. 5,5- and 6,6-dialkyl-5,6-dihydro-1H-pyridin-2-ones as potent inhibitors of HCV NS5B polymerase (2009), Bioorg. Med. Chem. Lett., 19, 6047-6052.
[Liu 2009a] Liu, Z.; Robida, J.M.; Chinnaswamy, S.; Yi, G.; Robotham, J.M.; Nelson, H.B.; Irsigler, A.; Kao, C.C.; Tang, H. Mutations in the hepatitis C virus polymerase that increase RNA binding can confer resistance to cyclosporine A (2009), Hepatology, 50, 25-33.
[Kanamori 2010] Kanamori, H.; Yuhashi, K.; Ohnishi, S.; Koike, K.; Kodama, T. RNA dependent RNA polymerase of hepatitis C virus binds to its coding region RNA stem-loop structure, 5BSL3.2, and its negative strand (2010), J. Gen. Virol., 91, 1207-1212.
[Kim 2009] Kim, S.J.; Kim, J.H.; Sun, J.M.; Kim, M.G.; Oh, J.W. Suppression of hepatitis C virus replication by protein kinase C-related kinase 2 inhibitors that block phosphorylation of viral RNA polymerase (2009), J. Viral Hepat., 16, 697-704.
[Carta 2011] Carta, A.; Briguglio, I.; Piras, S.; Corona, P.; Boatto, G.; Nieddu, M.; Giunchedi, P.; Marongiu, M.E.; Giliberti, G.; Iuliano, F.; Blois, S.; Ibba, C.; Busonera, B.; La Colla, P. Quinoline tricyclic derivatives. Design, synthesis and evaluation of the antiviral activity of three new classes of RNA-dependent RNA polymerase inhibitors (2011), Bioorg. Med. Chem., 19, 7070-7084.
[Jin 2012] Jin, Z.; Leveque, V.; Ma, H.; Johnson, K.A.; Klumpp, K. Assembly, purification, and pre-steady-state kinetic analysis of active RNA-dependent RNA polymerase elongation complex (2012), J. Biol. Chem., 287, 10674-10683.
[Ryu 2010] Ryu, K.; Kim, K.H.; Yoo, S.Y.; Lee, E.Y.; Lim, K.H.; Min, M.K.; Kim, H.; Choi, S.I.; Seong, B.L. Production and characterization of active hepatitis C virus RNA-dependent RNA polymerase (2010), Protein Expr. Purif., 71, 147-152.
[Shatskaya 2013b] Shatskaya, G.S.; Dmitrieva, T.M. Structural organization of viral RNA-dependent RNA polymerases (2013), Biochemistry (Moscow), 78, 231-235.
[Garriga 2013] Garriga, D.; Ferrer-Orta, C.; Querol-Audi, J.; Oliva, B.; Verdaguer, N. Role of motif B loop in allosteric regulation of RNA-dependent RNA polymerization activity (2013), J. Mol. Biol., 425, 2279-2287.
[Ben Ouirane 2019] Ben Ouirane, K.; Boulard, Y.; Bressanelli, S. The hepatitis C virus RNA-dependent RNA polymerase directs incoming nucleotides to its active site through magnesium-dependent dynamics within its F motif (2019), J. Biol. Chem., 294, 7573-7587 .
[Villalba 2020] Villalba, B.; Li, J.; Johnson, K.A. Resistance to excision determines efficiency of hepatitis C virus RNA-dependent RNA polymerase inhibition by nucleotide analogs (2020), J. Biol. Chem., 295, 10112-10124 .
[Mittal 2020] Mittal, L.; Kumari, A.; Suri, C.; Bhattacharya, S.; Asthana, S. Insights into structural dynamics of allosteric binding sites in HCV RNA-dependent RNA polymerase (2020), J. Biomol. Struct. Dyn., 38, 1612-1625 .